EC 2.4.1.268: glucosylglycerate synthase

Reaction catalysed:
- ADP-alpha-D-glucose + (R)-glycerate = (2R)-2-O-(alpha-D-glucopyranosyl)-glycerate + ADP + H(+)
Comments:
- Persephonella marina possesses two enzymatic systems for the synthesis of glucosylglycerate.
- The first one is a single-step pathway in which glucosylglycerate synthase catalyzes the synthesis of 2-O-(alpha-D-glucopyranosyl)-D-glycerate in one-step from ADP-glucose and D-glycerate.
- The second system is a two-step pathway in which EC 2.4.1.266 catalyzes the conversion of NDP-glucose and 3-phospho-D-glycerate into 2-O-(alpha-D-glucopyranosyl)-3-phospho-D-glycerate, which is then converted to 2-O-(alpha-D-glucopyranosyl)-D-glycerate by EC 3.1.3.85.
Class: Transferases (EC 2.-.-.-) > Glycosyltransferases (EC 2.4.-.-) > Hexosyltransferases (EC 2.4.1.-)
Rhea reactions: ADP-alpha-D-glucose + (R)-glycerate = (2R)-2-O-(alpha-D-glucopyranosyl)-glycerate + ADP + H(+) (RHEA:30923)
Cofactors recorded on its proteins: Mg(2+) (1)

Swiss-Prot proteins (1 in 1 organisms):
- Petrotoga mobilis (strain DSM 10674 / SJ95): ggs (A9BEU2)
